Fluorofelbamate
KEGG compound C15341

[Properties]
- Formula: C11H13FN2O4
- Exact mass: 256.0859
- Mol weight: 256.23

[Pathways]
- Anticonvulsants (map07033)

[Cross-references]
- CAS: 726-99-8
- PubChem: 17396338
- NIKKAJI: J2.793.898A
